A pathway in Saccharomyces cerevisiae.

How the pathway is wired (the order is not curated; it follows the arrows of the diagram):
1. alpha,alpha-trehalose 6-phosphate + H₂O -> beta-D-Glucose + glucose-6-phosphate
2. alpha,alpha-trehalose 6-phosphate + H₂O -> trehalose + phosphate (catalysed by (ATH1, NTH2, NTH1), TPS2)
3. beta-D-Glucose + ATP -> glucose-6-phosphate + ADP (catalysed by GLK1)
4. beta-D-Glucose -> [glycolysis]
5. trehalose -> beta-D-Glucose (also taking part, side not shown in the drawing: H₂O)

Members (5): ATH1, GLK1, NTH2, TPS2, NTH1

Compounds: H₂O, beta-D-Glucose, alpha,alpha-trehalose 6-phosphate, glucose-6-phosphate, ATP, ADP, phosphate, trehalose

This is the pathway: Trehalose degradation, low osmolarity
Saccharomyces cerevisiae pathway, WikiPathways WP70
Classified as: trehalose degradation pathway

Trehalose is a storage carbohydrate that can either be synthesized or obtained from the external environment. To be utilized as a carbon source, trehalase (EC:3.2.1.28) must convert trehalose and water into two molecules of glucose. S. cerevisiae has two trehalase enzymes, one is an acid trehalase encoded by ATH1 and the other is a neutral trehalase encoded by NTH1. The name "acid" or "neutral" are based on the optimal pH of each enzyme (pH 4.5-5.0 and pH 6.8-7.0, respectively).

Each trehalase enzyme is active in a different subcellular location. Nth1p occurs as homodimer that is located in the cytoplasm, and is required for the hydrolysis of intracellular trehalose. Intracellular trehalose either results from trehalose biosynthesis, or to a lesser degree from uptake of trehalose from the environment via the Mal11p transporter. Ath1p was originally predicted to be a vacuolar protein, but has been experimentally shown to mainly localize in the periplasmic space, with a small fraction also occurring in the cell wall. Extracellular trehalose is hydrolysed into 2 glucose molecules by Ath1p.

Source: yeastgenome.org

Linked pathways: glycolysis
Notes on components:
- ATH1: For conversion of acid trehalose
- NTH1: For c onversion of neutral trehalose